SEPTIN6 (septin 6)
Signalling relations curated in SPIKE. Organism: Homo sapiens.

Upstream: ATM regulates (effect not stated) SEPTIN6 by phosphorylation [Matsuoka 2007, PMID 17525332]
Interacts with: SEPTIN1 (IP) [PMID 16189514]; LARP1 (Y2H) [PMID 16189514]; SAP18 (Y2H) [PMID 17145710]; SEPTIN9 (IP) [PMID 16189514]; SEPTIN2 (IP) [PMID 16189514]